Class: voltage-gated ion channel

Ligands:
- Endogenous: Ca2+ (activator)
- DOG (activator, agonist; mouse; PMID 14642279)
- OAG (activator, agonist; mouse; PMID 14642279)
- SAG (activator, agonist; mouse; PMID 14642279)
- 2-APB (channel blocker, antagonist; mouse; PMID 14642279)
- U73122 (channel blocker, antagonist; mouse; may be indirect)

Rank order of potency: Diacylglycerol (SAG, OAG, DOG): strongly inhibited by Ca2+/CaM once activated by DAG|DAG kinase; regulates DAG concentration in vomeronasal sensory neurons (None)

Target: TRPC2
Family: Transient Receptor Potential channels (TRP)
Genes: human TRPC2; mouse Trpc2; rat Trpc2